Caption: Changing patterns of gene expression (white boxes) associated with chlorogenic acids and with monolignols biosynthetic pathway in the developing coffee (Coffea arabica) seed. Caffeoyl quinic and feruloyl quinic acids (gray boxes) are intermediate metabolites leading to G and S monolignols. Dashed lines indicate multistep pathways or uncharacterized enzymes. C3H, p-coumarate 3-hydroxylase; C4H, trans-cinnamate 4-hydroxylase; CAD, cinnamyl alcohol dehydrogenase; CCoAOMT, caffeoyl-CoA 3-O-methyltransferase; CHS, chalcone synthase; CHI, chalcone isomerase; 4CL, 4-coumarate:CoA ligase; CCR, cinnamoyl-CoA reductase; COMT, caffeic acid O-methyltransferase; CQAs, caffeoyl quinic acids; F5H, ferulate 5-hydroxylase; FQAs, feruloyl quinic acids; HCT, hydroxycinnamoyl-CoA:shikimate/quinate hydroxycinnamoyl transferase; HQT, hydroxycinnamoyl-CoA quinate hydroxycinnamoyl transferase; PAL, phenylalanine ammonia lyase; POD, secretory peroxidase. *, p-coumaroyl quinate or p-coumaroyl shikimate.
Paper: Metabolic pathways in tropical dicotyledonous albuminous seeds: Coffea arabica as a case study. Thierry Joët, et al. New Phytol. 2009 Apr;182(1):146-162. PMC2713855, F6
Pathway figure: Changing patterns of gene expression (white boxes) associated with chlorogenic acids and with monolignols biosynthetic pathway in the developing coffee (Coffea arabica) seed
